A compound

Properties:
  Formula: C16H14N2O
  Exact mass: 250.1106
  Mol weight: 250.29

Classification:
  Phytochemical compounds > Alkaloids > Alkaloids derived from tryptophan and anthranilic acid > Quinazoline alkaloids

This compound is Arborine.
KEGG compound C10642
Also called: Glycosine

Cross-references:
  CAS: 6873-15-0
  PubChem: 12825
  ChEBI: 2803
  KNApSAcK: C00002136
  J-GLOBAL: J8.854D
